A KEGG ortholog group

[Pathways]
Efferocytosis (map04148)
IgSF CAM signaling (map04517)
Adherens junction (map04520)
JAK-STAT signaling pathway (map04630)
Natural killer cell mediated cytotoxicity (map04650)
T cell receptor signaling pathway (map04660)
B cell receptor signaling pathway (map04662)
Pathogenic Escherichia coli infection (map05130)
Leishmaniasis (map05140)
Proteoglycans in cancer (map05205)
PD-L1 expression and PD-1 checkpoint pathway in cancer (map05235)

[Functional classification]
KEGG Orthology (KO) > Brite Hierarchies > Protein families: metabolism > Protein phosphatases and associated proteins
Enzymes > 3. Hydrolases > 3.1  Acting on ester bonds > 3.1.3  Phosphoric-monoester hydrolases > 3.1.3.48  protein-tyrosine-phosphatase
Protein phosphatases and associated proteins > Protein tyrosine phosphatases (PTPs) > Class I PTPs (Classical) > Non-receptor PTPs

This ortholog is tyrosine-protein phosphatase non-receptor type 6.
KEGG ortholog K05697
Symbol: PTPN6, SHP1
EC: 3.1.3.48

[Genes in model organisms]
Homo sapiens (human): PTPN6
Mus musculus (house mouse): Ptpn6
Rattus norvegicus (rat): Ptpn6
Danio rerio (zebrafish): ptpn6

[Cross-references]
GO: 0005001

[References]
Keilhack H et al. Negative regulation of Ros receptor tyrosine kinase signaling. An epithelial function of the SH2 domain protein tyrosine phosphatase SHP-1. J Cell Biol 152:325-34 (2001) doi:10.1083/jcb.152.2.325
Yi TL et al. Protein tyrosine phosphatase containing SH2 domains: characterization, preferential expression in hematopoietic cells, and localization to human chromosome 12p12-p13. Mol Cell Biol 12:836-46 (1992) PMID:1732748
